Organism: Homo sapiens
Source: PhosphoSitePlus regulatory sites

Modified sites with a known effect (2):
- K78 ubiquitylation: IPDYRSEkVGLYART | domain SIR2 | function: protein degradation; ubiquitination | note: CoCl2-induced degradation, polyubiquitination;   K78R and K299R mutants display an increased basal protein stability | PMID 37803520
- K299 ubiquitylation: SDDLACLkLNSRCGE | function: protein degradation; ubiquitination | note: CoCl2-induced degradation, polyubiquitination;   K78R and K299R mutants display an increased basal protein stability | PMID 37803520

Protein: SIRT4 (sirtuin 4)
Protein type: DEACETYLASE; Deacetylase; EC 2.4.2.-; EC 3.5.1.-; Mitochondrial; Tumor suppressor
UniProt: Q9Y6E7
